Ttn (MGI:MGI:98864)
Organism: Mus musculus
Type: Gene Ontology causal activity model

Annotated activities:
- Ttn acts causally upstream of or within detection of muscle stretch [sequence orthology: GO_REF:0000008]
- Ttn acts causally upstream of or within sarcomere organization [mutant phenotype: PMID 17360664]
- Ttn acts causally upstream of or within adult heart development (results in development of heart) [mutant phenotype: PMID 16702235]
- Ttn acts causally upstream of or within muscle contraction [mutant phenotype: PMID 16115818]
- Ttn acts causally upstream of or within heart growth [mutant phenotype: PMID 17360664]
- Ttn acts causally upstream of or within sarcomere organization (occurs in heart) [mutant phenotype: PMID 16702235]
- Ttn acts causally upstream of or within forward locomotion [mutant phenotype: PMID 16115818]
- Ttn acts causally upstream of or within in utero embryonic development [mutant phenotype: PMID 16702235]
- Ttn acts causally upstream of or within ventricular system development [mutant phenotype: PMID 17360664]
- Ttn acts causally upstream of or within striated muscle cell development (occurs in soleus) [mutant phenotype: PMID 16115818]
- Ttn acts causally upstream of or within cardiac muscle tissue morphogenesis [mutant phenotype: PMID 17360664]
- Ttn acts causally upstream of or within heart morphogenesis [mutant phenotype: PMID 16702235]
- Ttn acts causally upstream of or within cardiac myofibril assembly (occurs in heart) [mutant phenotype: PMID 16702235]
- Ttn has protein binding; input Capn3 [physical interaction: PMID 15138196]
- Ttn has protein binding; input Ankrd1 [physical interaction: PMID 14741210]
- Ttn has protein binding [physical interaction: PMID 15967462]
- Ttn has protein tyrosine kinase activity [sequence orthology: GO_REF:0000008]
- Ttn has structural constituent of cytoskeleton [author statement supported by traceable reference: PMID 8618961]
Other statements:
- Ttn (located in A band (part of heart)) [direct assay: PMID 16702235]
- Ttn (located in A band (part of left ventricle cardiac muscle; part of cardiac muscle cell)) [direct assay: PMID 16481394]
- Ttn (located in I band (part of heart)) [direct assay: PMID 16702235]
- Ttn (located in I band (part of left ventricle cardiac muscle; part of cardiac muscle cell)) [direct assay: PMID 16481394]
- Ttn (located in M band (part of heart)) [direct assay: PMID 16702235]
- Ttn (located in M band) [direct assay: PMID 15138196]
- Ttn (located in Z disc (part of cardiac muscle cell; part of left ventricle cardiac muscle)) [direct assay: PMID 16481394]
- Ttn (located in Z disc) [direct assay: PMID 15138196]
- Ttn (located in sarcomere) [direct assay: PMID 12651156]
- Ttn (part of muscle myosin complex) [author statement supported by traceable reference: PMID 2129545]